Organism: Arabidopsis thaliana
Source: PlantGSEA

Genes (14):
- AT1G02360 (Chitinase family protein)
- AT1G56680 (Chitinase family protein)
- AT2G43580 (Chitinase family protein)
- AT2G43590 (Chitinase family protein)
- AT2G43600 (Chitinase family protein)
- AT2G43610 (Chitinase family protein)
- AT2G43620 (Chitinase family protein)
- AT3G47540 (Chitinase family protein)
- AT4G01700 (Chitinase family protein)
- CHI (chitinase)
- CTL2 (chitinase-like protein)
- EP3 (homolog of carrot EP3-3 chitinase)
- HCHIB (basic chitinase)
- POM1 (Chitinase family protein)

Gene list: GLYCOSIDE_HYDROLASE_GENE_FAMILIES_GLYCOSIDE_HYDROLASE_FAMILY_19
Glycoside Hydrolase Gene Families ,Glycoside Hydrolase Family 19
Collection: other
